Relations of Homo sapiens CD99P1 in Comparative Toxicogenomics Database, through Pathway Commons

CD99P1 is affected by Arsenic Trioxide [PMID 15894607]; Lactic Acid [PMID 30851411]; acrylamide [PMID 32763439]; all-trans-retinoic acid [PMID 15894607]; bisphenol A [PMID 31715268]; methyl methanesulfonate [PMID 23649840].